dioxygen (Homo sapiens): relations recorded in Recon X
These relations were computed from reaction records, so a cited paper may support only one of the underlying steps.

dioxygen is produced from hydrogen peroxide [PMID 1657986, 1999334, 3755525, 9395452, 10656833, 12054464 and 2 more].
dioxygen is used to produce hydrogen peroxide [PMID 11514595, 15677770, 15972824, 16275926, 17607945, 18192505 and 9 more].
dioxygen reacts with NADPH(4-) [PMID 166094, 1660188, 1763037, 8089108, 9804763, 10029572 and 38 more]; proton [PMID 15677770, 15972824].